oxovanadium IV
Crotalus adamanteus, Comparative Toxicogenomics Database, MeSH C075743

Effects on cell and tissue processes:
- [oxovanadium IV binds to Hydrazines] which affects regulation of phosphodiesterase I activity (PMID 19912066)
- [[oxovanadium IV binds to Hydrazines] which affects regulation of phosphodiesterase I activity] which results in decreased activity of Crotalid Venoms (PMID 19912066)
